18-oxo candicinolide (cpd33622) in ModelSEED biochemistry

formula C53H73NO13, charge 0, mass 932.159; SMILES CC1C=CC=CC=CC=CC=CC=CC=CC(O)CC2OC(O)(CC(O)CC(O)CCCC(=O)CCCC(=O)CC(=O)OC1C(C)CC(C)C(O)CC(=O)c1ccc(N)cc1)CC(O)C2C=O; InChIKey ADKZMEDCBQEYIF-YERMFOBOSA-N

MetaCyc CPD-17209

Formed in:
- O2 + 2 H+ + 2 Reduced-ferredoxins + 18-hydroxy candicinolide <=> 2 H2O + 2 Oxidized-ferredoxins + 18-oxo candicinolide (rxn47217)
Consumed in:
- O2 + H+ + 2 Reduced-ferredoxins + 18-oxo candicinolide <=> H2O + 2 Oxidized-ferredoxins + 18-carboxy candicinolide (rxn47758)